Stabilization and accumulation of cytoplasmic beta-catenin (Mammal) ( Mammalian Wnt signaling pathway Diagram )
Source: INOH, through Pathway Commons. Organism: Homo sapiens.
These relations were computed from reaction records, so a cited paper may support only one of the underlying steps. Where INOH names a whole class, such as kinases, every member is listed, tested or not.

Network:
Found in complexes with one another: DVL1, FRAT1, GSK3B [PMID 14681455, 15972957].
Found in complexes with one another: DVL1, FRAT2, GSK3B [PMID 14681455].
Found in complexes with one another: DVL1, FZD1.
Found in complexes with one another: DVL1, FZD10.
Found in complexes with one another: DVL1, FZD2.
Found in complexes with one another: DVL1, FZD3.
Found in complexes with one another: DVL1, FZD4.
Found in complexes with one another: DVL1, FZD5.
Found in complexes with one another: DVL1, FZD6.
Found in complexes with one another: DVL1, FZD7.
Found in complexes with one another: DVL1, FZD8.
Found in complexes with one another: DVL1, FZD9.
Found in complexes with one another: DVL1P1, FRAT1, GSK3B.
Found in complexes with one another: DVL1P1, FRAT2.
Found in complexes with one another: DVL1P1, FZD1.
Found in complexes with one another: DVL1P1, FZD10.
Found in complexes with one another: DVL1P1, FZD2.
Found in complexes with one another: DVL1P1, FZD3.
Found in complexes with one another: DVL1P1, FZD4.
Found in complexes with one another: DVL1P1, FZD5.
Found in complexes with one another: DVL1P1, FZD6.
Found in complexes with one another: DVL1P1, FZD7.
Found in complexes with one another: DVL1P1, FZD8.
Found in complexes with one another: DVL1P1, FZD9.
Found in complexes with one another: DVL2, FRAT1, GSK3B.
Found in complexes with one another: DVL2, FRAT2.
Found in complexes with one another: DVL2, FZD1.
Found in complexes with one another: DVL2, FZD10.
Found in complexes with one another: DVL2, FZD2.
Found in complexes with one another: DVL2, FZD3.
Found in complexes with one another: DVL2, FZD4.
Found in complexes with one another: DVL2, FZD5.
Found in complexes with one another: DVL2, FZD6.
Found in complexes with one another: DVL2, FZD7.
Found in complexes with one another: DVL2, FZD8.
Found in complexes with one another: DVL2, FZD9.
Found in complexes with one another: DVL3, FRAT1, GSK3B.
Found in complexes with one another: DVL3, FRAT2.
Found in complexes with one another: DVL3, FZD1.
Found in complexes with one another: DVL3, FZD10.
Found in complexes with one another: DVL3, FZD2.
Found in complexes with one another: DVL3, FZD3.
Found in complexes with one another: DVL3, FZD4.
Found in complexes with one another: DVL3, FZD5.
Found in complexes with one another: DVL3, FZD6.
Found in complexes with one another: DVL3, FZD7.
Found in complexes with one another: DVL3, FZD8.
Found in complexes with one another: DVL3, FZD9.
Found in complexes with one another: APC, AXIN1, CTNNB1, GSK3B [PMID 10906131, 11157977, 11818547, 14681455, 15972957, 16188939 and 5 more].
Found in complexes with one another: APC, AXIN2, CTNNB1, GSK3B [PMID 14681455, 23169527, 25200911].
Found in complexes with one another: AXIN1, LRP5.
Found in complexes with one another: AXIN1, LRP6.
Found in complexes with one another: AXIN2, LRP5.
Found in complexes with one another: AXIN2, LRP6.

Genes (23): APC, AXIN1, AXIN2, CTNNB1, DVL1, DVL1P1, DVL2, DVL3, FRAT1, FRAT2, FZD1, FZD10, FZD2, FZD3, FZD4, FZD5, FZD6, FZD7, FZD8, FZD9, GSK3B, LRP5, LRP6